L-lysine biosynthesis via DAP pathway in Desulfitobacterium hafniense (strain DSM 10664 / DCB-2)

Class: Amino-acid biosynthesis

Sub-pathway: (S)-tetrahydrodipicolinate from L-aspartate
Step 4 of 4: 4-hydroxy-tetrahydrodipicolinate reductase, gene dapB (Dhaf_3663), UniProt B8FQZ3, EC 1.17.1.8
  (S)-2,3,4,5-tetrahydrodipicolinate + NAD(+) + H2O = (2S,4S)-4-hydroxy-2,3,4,5-tetrahydrodipicolinate + NADH + H(+) [RHEA:35323]
  (S)-2,3,4,5-tetrahydrodipicolinate + NADP(+) + H2O = (2S,4S)-4-hydroxy-2,3,4,5-tetrahydrodipicolinate + NADPH + H(+) [RHEA:35331]
  Location: Cytoplasm
  Function: Catalyzes the conversion of 4-hydroxy-tetrahydrodipicolinate (HTPA) to tetrahydrodipicolinate.
  Evidence for the pathway: by sequence model

Sub-pathway: LL-2,6-diaminopimelate from (S)-tetrahydrodipicolinate (aminotransferase route)
Step 1 of 1: LL-diaminopimelate aminotransferase, gene dapL (Dhaf_4564), UniProt Q18T09, EC 2.6.1.83
  (2S,6S)-2,6-diaminopimelate + 2-oxoglutarate = (S)-2,3,4,5-tetrahydrodipicolinate + L-glutamate + H2O + H(+) [RHEA:23988] PMID:18310350
  Cofactors: pyridoxal 5'-phosphate
  Function: Involved in the synthesis of meso-diaminopimelate (m-DAP or DL-DAP), required for both lysine and peptidoglycan biosynthesis. Catalyzes the direct conversion of tetrahydrodipicolinate to LL-diaminopimelate. Is also able to catalyze the reverse reaction in vitro, i.e. the transamination of LL-diaminopimelate with 2-oxoglutarate to produce tetrahydrodipicolinate and glutamate. Can also use m-DAP instead of LL-DAP as the amino-group donor, and oxaloacetate or pyruvate as the amino-group acceptor.
  Evidence for the pathway: experimental (PMID:18310350)

Sub-pathway: DL-2,6-diaminopimelate from LL-2,6-diaminopimelate
Step 1 of 1: Diaminopimelate epimerase, gene dapF (Dhaf_3907), UniProt B8FSD4, EC 5.1.1.7
  (2S,6S)-2,6-diaminopimelate = meso-2,6-diaminopimelate [RHEA:15393]
  Location: Cytoplasm
  Function: Catalyzes the stereoinversion of LL-2,6-diaminopimelate (L,L-DAP) to meso-diaminopimelate (meso-DAP), a precursor of L-lysine and an essential component of the bacterial peptidoglycan.
  Evidence for the pathway: by sequence model
